Ortholog: 2-oxoglutarate dioxygenase / 2-oxoglutarate/L-arginine monooxygenase/decarboxylase
KEGG ortholog K21815
Symbol: efe
EC: 1.13.12.19, 1.14.20.7

Functional classification:
- KEGG Orthology (KO) > Not Included in Pathway or Brite > Unclassified: metabolism > Enzymes with EC numbers
- Enzymes > 1. Oxidoreductases > 1.13  Acting on single donors with incorporation of molecular oxygen (oxygenases) > 1.13.12  With incorporation of one atom of oxygen (internal monooxygenases or internal mixed-function oxidases) > 1.13.12.19  2-oxoglutarate dioxygenase (ethene-forming)
- Enzymes > 1. Oxidoreductases > 1.14  Acting on paired donors, with incorporation or reduction of molecular oxygen > 1.14.20  With 2-oxoglutarate as one donor, and the other dehydrogenated > 1.14.20.7  2-oxoglutarate/L-arginine monooxygenase/decarboxylase (succinate-forming)

Cross-references:
- COG: COG3491

References:
- Fukuda H et al. Molecular cloning in Escherichia coli, expression, and nucleotide sequence of the gene for the ethylene-forming enzyme of Pseudomonas syringae pv. phaseolicola PK2. Biochem Biophys Res Commun 188:826-32 (1992) PMID:1445325
